Reaction: GDP + an H type 4 histo-blood group antigen = GDP-beta-L-fucose + a beta-D-galactosyl-(1->3)-N-acetyl-beta-D-galactosaminyl derivative
Not balanced or not checked.
Compounds:
- GDP (MNXM1103285; chebi:58189), C10H12N5O11P2, charge -3, SMILES NC1=NC2=C(N=CN2[C@@H]2O[C@H](COP(=O)([O-])OP(=O)([O-])[O-])[C@@H](O)[C@H]2O)C(=O)N1
- an H type 4 histo-blood group antigen (MNXM167016; metacycM:Type-4-H-Antigen), C20H34NO15*, charge 0, SMILES [*]O[C@@H]1O[C@H](CO)[C@H](O)[C@H](O[C@@H]2O[C@H](CO)[C@H](O)[C@H](O)[C@H]2O[C@@H]2O[C@@H](C)[C@@H](O)[C@@H](O)[C@@H]2O)[C@H]1NC(C)=O
- GDP-beta-L-fucose (MNXM1364176; chebi:57273), C16H23N5O15P2, charge -2, SMILES C[C@@H]1O[C@H](OP(=O)([O-])OP(=O)([O-])OC[C@H]2O[C@@H](N3C=NC4=C3N=C(N)NC4=O)[C@H](O)[C@@H]2O)[C@@H](O)[C@H](O)[C@@H]1O
- a beta-D-galactosyl-(1->3)-N-acetyl-beta-D-galactosaminyl derivative (MNXM731304; chebi:136588), C14H24NO11*, charge 0, SMILES [*]O[C@@H]1O[C@H](CO)[C@H](O)[C@H](O[C@@H]2O[C@H](CO)[C@H](O)[C@H](O)[C@H]2O)[C@H]1NC(C)=O

The same reaction in each source database:
- MetaCyc: GDP-beta-L-fucose + a type 4 histo-blood group antigen precursor disaccharide => an H type 4 histo-blood group antigen + GDP + H+
- ModelSEED: GDP-beta-L-fucose + beta-Gal-13-beta-GalNac-R = GDP + Type-4-H-Antigen

Names: type 1 galactoside alpha-(1,2)-fucosyltransferase
EC numbers: 2.4.1.69 (type 1 galactoside alpha-(1,2)-fucosyltransferase)
Source identifiers: MetaCyc RXN-18238, ModelSEED rxn43242
MetaNetX MNXR121527
